Glycerolipid metabolism in Haemonchus contortus
Subsystem of Haecon_GEMv05, a genome-scale metabolic model of Haemonchus contortus. It holds 70 reactions and 22 genes.

- glyceraldehyde + H+ + NADPH ⇌ glycerol + NADP+ in the cytosol. glycerol:NADP+ oxidoreductase (EC 1.1.1.1, 1.1.1.2, 1.1.1.21, 1.1.1.72), encoded by V3C99_000626 or V3C99_006736 or V3C99_007720 or V3C99_015227. PMID 11716357, 6753936, 6815419, 8916913, 9693960.
- glyceraldehyde + H2O + NAD+ → glycerate + 2 H+ + NADH in the cytosol. D-Glyceraldehyde:NAD+ oxidoreductase (EC 1.2.1.3), encoded by V3C99_001141 or V3C99_001712 or V3C99_013685 or V3C99_013686. PMID 12705826, 170276, 6189823, 6285247, 8155713.
- glycerol + NADP+ → glyceraldehyde + H+ + NADPH in the mitochondria. glycerol:NADP+ oxidoreductase (EC 1.1.1.1, 1.1.1.2, 1.1.1.21, 1.1.1.72), encoded by V3C99_000626 or V3C99_006736 or V3C99_007720 or V3C99_015227. PMID 11716357, 6753936, 6815419, 8916913, 9693960.
- glyceraldehyde + H2O + NAD+ → glycerate + 2 H+ + NADH in the mitochondria. D-Glyceraldehyde:NAD+ oxidoreductase (EC 1.2.1.3), encoded by V3C99_001141 or V3C99_001712 or V3C99_013685 or V3C99_013686. PMID 12705826, 170276, 6189823, 6285247, 8155713.
- H2O + PC-LD pool → 2-lysolecithin pool + H+ + fatty acid pool in the endoplasmic reticulum. phosphatidylcholine 2-acylhydrolase (EC 3.1.1.4), encoded by V3C99_013268 or V3C99_013269 or V3C99_018498. PMID 11275266, 14744027, 7356635.
- lauroyl-CoA + sn-glycerol-3-phosphate → 1-acylglycerol-3P-laur + CoA in the cytosol. MAR00486 (EC 2.3.1.15), encoded by V3C99_017416. PMID 12573444, 17170135, 17389595.
- sn-glycerol-3-phosphate + tridecanoyl-CoA → 1-acylglycerol-3P-tridec + CoA in the cytosol. MAR00487 (EC 2.3.1.15), encoded by V3C99_017416. PMID 12573444, 17170135, 17389595.
- myristoyl-CoA + sn-glycerol-3-phosphate → 1-acylglycerol-3P-myrist + CoA in the cytosol. MAR00488 (EC 2.3.1.15), encoded by V3C99_017416. PMID 12573444, 17170135, 17389595.
- (9E)-tetradecenoyl-CoA + sn-glycerol-3-phosphate → 1-acylglycerol-3P-9-tetrade + CoA in the cytosol. MAR00489 (EC 2.3.1.15), encoded by V3C99_017416. PMID 12573444, 17170135, 17389595.
- (7Z)-tetradecenoyl-CoA + sn-glycerol-3-phosphate → 1-acylglycerol-3P-7-tetrade + CoA in the cytosol. MAR00490 (EC 2.3.1.15), encoded by V3C99_017416. PMID 12573444, 17170135, 17389595.
- 5-tetradecenoyl-CoA + sn-glycerol-3-phosphate → 1-acylglycerol-3P-5-tetrade + CoA in the cytosol. MAR00491 (EC 2.3.1.15), encoded by V3C99_017416. PMID 12573444, 17170135, 17389595.
- pentadecanoyl-CoA + sn-glycerol-3-phosphate → 1-acylglycerol-3P-pentade + CoA in the cytosol. MAR00492 (EC 2.3.1.15), encoded by V3C99_017416. PMID 12573444, 17170135, 17389595.
- palmitoyl-CoA + sn-glycerol-3-phosphate → 1-acylglycerol-3P-palm + CoA in the cytosol. MAR00493 (EC 2.3.1.15), encoded by V3C99_017416. PMID 12573444, 17170135, 17389595.
- palmitoleoyl-CoA + sn-glycerol-3-phosphate → 1-acylglycerol-3P-palmn + CoA in the cytosol. MAR00494 (EC 2.3.1.15), encoded by V3C99_017416. PMID 12573444, 17170135, 17389595.
- 7-hexadecenoyl-CoA + sn-glycerol-3-phosphate → 1-acylglycerol-3P-7-hexade + CoA in the cytosol. MAR00495 (EC 2.3.1.15), encoded by V3C99_017416. PMID 12573444, 17170135, 17389595.
- heptadecanoyl-CoA + sn-glycerol-3-phosphate → 1-acylglycerol-3P-heptade + CoA in the cytosol. MAR00496 (EC 2.3.1.15), encoded by V3C99_017416. PMID 12573444, 17170135, 17389595.
- (10Z)-heptadecenoyl-CoA + sn-glycerol-3-phosphate → 1-acylglycerol-3P-10-heptade + CoA in the cytosol. MAR00497 (EC 2.3.1.15), encoded by V3C99_017416. PMID 12573444, 17170135, 17389595.
- 9-heptadecenoyl-CoA + sn-glycerol-3-phosphate → 1-acylglycerol-3P-9-heptade + CoA in the cytosol. MAR00498 (EC 2.3.1.15), encoded by V3C99_017416. PMID 12573444, 17170135, 17389595.
- sn-glycerol-3-phosphate + stearoyl-CoA → 1-acylglycerol-3P-stea + CoA in the cytosol. MAR00499 (EC 2.3.1.15), encoded by V3C99_017416. PMID 12573444, 17170135, 17389595.
- (13Z)-octadecenoyl-CoA + sn-glycerol-3-phosphate → 1-acylglycerol-3P-13-octade + CoA in the cytosol. MAR00500 (EC 2.3.1.15), encoded by V3C99_017416. PMID 12573444, 17170135, 17389595.
- cis-vaccenoyl-CoA + sn-glycerol-3-phosphate → 1-acylglycerol-3P-cis-vac + CoA in the cytosol. MAR00501 (EC 2.3.1.15), encoded by V3C99_017416. PMID 12573444, 17170135, 17389595.
- oleoyl-CoA + sn-glycerol-3-phosphate → 1-acylglycerol-3P-ol + CoA in the cytosol. MAR00502 (EC 2.3.1.15), encoded by V3C99_017416. PMID 12573444, 17170135, 17389595.
- (9E)-octadecenoyl-CoA + sn-glycerol-3-phosphate → 1-acylglycerol-3P-9-octade + CoA in the cytosol. MAR00503 (EC 2.3.1.15), encoded by V3C99_017416. PMID 12573444, 17170135, 17389595.
- (7Z)-octadecenoyl-CoA + sn-glycerol-3-phosphate → 1-acylglycerol-3P-7-octade + CoA in the cytosol. MAR00504 (EC 2.3.1.15), encoded by V3C99_017416. PMID 12573444, 17170135, 17389595.
- (6Z,9Z)-octadecadienoyl-CoA + sn-glycerol-3-phosphate → 1-acylglycerol-3P-6,9-octa + CoA in the cytosol. MAR00505 (EC 2.3.1.15), encoded by V3C99_017416. PMID 12573444, 17170135, 17389595.
- nonadecanoyl-CoA + sn-glycerol-3-phosphate → 1-acylglycerol-3P-nanode + CoA in the cytosol. MAR00506 (EC 2.3.1.15), encoded by V3C99_017416.
- eicosanoyl-CoA + sn-glycerol-3-phosphate → 1-acylglycerol-3P-eico + CoA in the cytosol. MAR00507 (EC 2.3.1.15), encoded by V3C99_017416. PMID 12573444, 17170135, 17389595.
- (13Z)-eicosenoyl-CoA + sn-glycerol-3-phosphate → 1-acylglycerol-3P-13-eicose + CoA in the cytosol. MAR00508 (EC 2.3.1.15), encoded by V3C99_017416. PMID 12573444, 17170135, 17389595.
- (11Z)-eicosenoyl-CoA + sn-glycerol-3-phosphate → 1-acylglycerol-3P-11-eico + CoA in the cytosol. MAR00509 (EC 2.3.1.15), encoded by V3C99_017416. PMID 12573444, 17170135, 17389595.
- 9-eicosenoyl-CoA + sn-glycerol-3-phosphate → 1-acylglycerol-3P-9-eicose + CoA in the cytosol. MAR00510 (EC 2.3.1.15), encoded by V3C99_017416. PMID 12573444, 17170135, 17389595.
- (8Z,11Z)-eicosadienoyl-CoA + sn-glycerol-3-phosphate → 1-acylglycerol-3P-8,11-eico + CoA in the cytosol. MAR00511 (EC 2.3.1.15), encoded by V3C99_017416. PMID 12573444, 17170135, 17389595.
- (5Z,8Z,11Z)-eicosatrienoyl-CoA + sn-glycerol-3-phosphate → 1-acylglycerol-3P-5,8,11-eico + CoA in the cytosol. MAR00512 (EC 2.3.1.15), encoded by V3C99_017416. PMID 12573444, 17170135, 17389595.
- heneicosanoyl-CoA + sn-glycerol-3-phosphate → 1-acylglycerol-3P-heneico + CoA in the cytosol. MAR00513 (EC 2.3.1.15), encoded by V3C99_017416.
- docosanoyl-CoA + sn-glycerol-3-phosphate → 1-acylglycerol-3P-docosa + CoA in the cytosol. MAR00514 (EC 2.3.1.15), encoded by V3C99_017416. PMID 12573444, 17170135, 17389595.
- (13Z)-docosenoyl-CoA + sn-glycerol-3-phosphate → 1-acylglycerol-3P-13-docose + CoA in the cytosol. MAR00515 (EC 2.3.1.15), encoded by V3C99_017416. PMID 12573444, 17170135, 17389595.
- (11Z)-docosenoyl-CoA + sn-glycerol-3-phosphate → 1-acylglycerol-3P-11-docose + CoA in the cytosol. MAR00516 (EC 2.3.1.15), encoded by V3C99_017416. PMID 12573444, 17170135, 17389595.
- sn-glycerol-3-phosphate + tricosanoyl-CoA → 1-acylglycerol-3P-trico + CoA in the cytosol. MAR00517 (EC 2.3.1.15), encoded by V3C99_017416. PMID 12573444, 17170135, 17389595.
- sn-glycerol-3-phosphate + tetracosanoyl-CoA → 1-acylglycerol-3P-tetraco + CoA in the cytosol. MAR00518 (EC 2.3.1.15), encoded by V3C99_017416. PMID 12573444, 17170135, 17389595.
- (15Z)-tetracosenoyl-CoA + sn-glycerol-3-phosphate → 1-acylglycerol-3P-15-tetra + CoA in the cytosol. MAR00519 (EC 2.3.1.15), encoded by V3C99_017416. PMID 12573444, 17170135, 17389595.
- hexacosanoyl-CoA + sn-glycerol-3-phosphate → 1-acylglycerol-3P-hexacosa + CoA in the cytosol. MAR00520 (EC 2.3.1.15), encoded by V3C99_017416. PMID 12573444, 17170135, 17389595.
- hexacosenoyl-CoA + sn-glycerol-3-phosphate → 1-acylglycerol-3P-hexecose + CoA in the cytosol. MAR00521 (EC 2.3.1.15), encoded by V3C99_017416. PMID 12573444, 17170135, 17389595.
- linolenoyl-CoA + sn-glycerol-3-phosphate → 1-acylglycerol-3P-linolen + CoA in the cytosol. MAR00522 (EC 2.3.1.15), encoded by V3C99_017416. PMID 12573444, 17170135, 17389595.
- (6Z,9Z,12Z,15Z)-octadecatetraenoyl-CoA + sn-glycerol-3-phosphate → 1-acylglycerol-3P-6,9,12,15-octa + CoA in the cytosol. MAR00523 (EC 2.3.1.15), encoded by V3C99_017416. PMID 12573444, 17170135, 17389595.
- (8Z,11Z,14Z,17Z)-eicosatetraenoyl-CoA + sn-glycerol-3-phosphate → 1-acylglycerol-3P-8,11,14,17-eico + CoA in the cytosol. MAR00524 (EC 2.3.1.15), encoded by V3C99_017416. PMID 12573444, 17170135, 17389595.
- (5Z,8Z,11Z,14Z,17Z)-eicosapentaenoyl-CoA + sn-glycerol-3-phosphate → 1-acylglycerol-3P-5,8,11,14,17-eico + CoA in the cytosol. MAR00525 (EC 2.3.1.15), encoded by V3C99_017416. PMID 12573444, 17170135, 17389595.
- (7Z,10Z,13Z,16Z,19Z)-docosapentaenoyl-CoA + sn-glycerol-3-phosphate → 1-acylglycerol-3P-7,10,13,16,19-docosa + CoA in the cytosol. MAR00526 (EC 2.3.1.15), encoded by V3C99_017416. PMID 12573444, 17170135, 17389595.
- (9Z,12Z,15Z,18Z,21Z)-tetracosapentaenoyl-CoA + sn-glycerol-3-phosphate → 1-acylglycerol-3P-9,12,15,18,21-tetra + CoA in the cytosol. MAR00527 (EC 2.3.1.15), encoded by V3C99_017416. PMID 12573444, 17170135, 17389595.
- (6Z,9Z,12Z,15Z,18Z,21Z)-tetracosahexaenoyl-CoA + sn-glycerol-3-phosphate → 1-acylglycerol-3P-6,9,12,15,18,21-tetra + CoA in the cytosol. MAR00528 (EC 2.3.1.15), encoded by V3C99_017416. PMID 12573444, 17170135, 17389595.
- (4Z,7Z,10Z,13Z,16Z,19Z)-docosahexaenoyl-CoA + sn-glycerol-3-phosphate → 1-acylglycerol-3P-4,7,10,13,16,19-doco + CoA in the cytosol. MAR00529 (EC 2.3.1.15), encoded by V3C99_017416. PMID 12573444, 17170135, 17389595.
- (11Z,14Z,17Z)-eicosatrienoyl-CoA + sn-glycerol-3-phosphate → 1-acylglycerol-3P-11,14,17-eico + CoA in the cytosol. MAR00530 (EC 2.3.1.15), encoded by V3C99_017416. PMID 12573444, 17170135, 17389595.
- 13,16,19-docosatrienoyl-CoA + sn-glycerol-3-phosphate → 1-acylglycerol-3P-13,16,19-doco + CoA in the cytosol. MAR00531 (EC 2.3.1.15), encoded by V3C99_017416. PMID 12573444, 17170135, 17389595.
- 10,13,16,19-docosatetraenoyl-CoA + sn-glycerol-3-phosphate → 1-acylglycerol-3P-10,13,16,19-doco + CoA in the cytosol. MAR00532 (EC 2.3.1.15), encoded by V3C99_017416. PMID 12573444, 17170135, 17389595.
- 12,15,18,21-tetracosatetraenoyl-CoA + sn-glycerol-3-phosphate → 1-acylglycerol-3P-12,15,18,21-tetra + CoA in the cytosol. MAR00533 (EC 2.3.1.15), encoded by V3C99_017416. PMID 12573444, 17170135, 17389595.
- linoleoyl-CoA + sn-glycerol-3-phosphate → 1-acylglycerol-3P-lin + CoA in the cytosol. MAR00534 (EC 2.3.1.15), encoded by V3C99_017416. PMID 12573444, 17170135, 17389595.
- gamma-linolenoyl-CoA + sn-glycerol-3-phosphate → 1-acylglycerol-3P-gamma-lin + CoA in the cytosol. MAR00535 (EC 2.3.1.15), encoded by V3C99_017416. PMID 12573444, 17170135, 17389595.
- dihomo-gamma-linolenoyl-CoA + sn-glycerol-3-phosphate → 1-acylglycerol-3P-dihomo-gamma + CoA in the cytosol. MAR00536 (EC 2.3.1.15), encoded by V3C99_017416. PMID 12573444, 17170135, 17389595.
- arachidonyl-CoA + sn-glycerol-3-phosphate → 1-acylglycerol-3P-arach + CoA in the cytosol. MAR00537 (EC 2.3.1.15), encoded by V3C99_017416. PMID 12573444, 17170135, 17389595.
- (7Z,10Z,13Z,16Z)-docosatetraenoyl-CoA + sn-glycerol-3-phosphate → 1-acylglycerol-3P-7,10,13,16-docosa + CoA in the cytosol. MAR00538 (EC 2.3.1.15), encoded by V3C99_017416. PMID 12573444, 17170135, 17389595.
- (9Z,12Z,15Z,18Z)-tetracosatetraenoyl-CoA + sn-glycerol-3-phosphate → 1-acylglycerol-3P-9,12,15,18-tetraco + CoA in the cytosol. MAR00539 (EC 2.3.1.15), encoded by V3C99_017416. PMID 12573444, 17170135, 17389595.
- (6Z,9Z,12Z,15Z,18Z)-tetracosapentaenoyl-CoA + sn-glycerol-3-phosphate → 1-acylglycerol-3P-6,9,12,15,18-tetraco + CoA in the cytosol. MAR00540 (EC 2.3.1.15), encoded by V3C99_017416. PMID 12573444, 17170135, 17389595.
- (4Z,7Z,10Z,13Z,16Z)-docosapentaenoyl-CoA + sn-glycerol-3-phosphate → 1-acylglycerol-3P-4,7,10,13,16-docosa + CoA in the cytosol. MAR00541 (EC 2.3.1.15), encoded by V3C99_017416. PMID 12573444, 17170135, 17389595.
- (11Z,14Z)-eicosadienoyl-CoA + sn-glycerol-3-phosphate → 1-acylglycerol-3P-11,14-eicosa + CoA in the cytosol. MAR00542 (EC 2.3.1.15), encoded by V3C99_017416. PMID 12573444, 17170135, 17389595.
- (13Z,16Z)-docosadienoyl-CoA + sn-glycerol-3-phosphate → 1-acylglycerol-3P-13,16-docosa + CoA in the cytosol. MAR00543 (EC 2.3.1.15), encoded by V3C99_017416. PMID 12573444, 17170135, 17389595.
- 10,13,16-docosatrienoyl-CoA + sn-glycerol-3-phosphate → 1-acylglycerol-3P-10,13,16-docosa + CoA in the cytosol. MAR00544 (EC 2.3.1.15), encoded by V3C99_017416. PMID 12573444, 17170135, 17389595.
- 1-acylglycerol-3P pool + acyl-CoA pool → CoA + phosphatidate-LD-TAG pool in the cytosol. acyl-CoA:1-acyl-sn-glycerol-3-phosphate 2-O-acyltransferase (EC 2.3.1.51), encoded by V3C99_003601 or V3C99_003853 or V3C99_004335 or V3C99_015392 or V3C99_018559. PMID 16620771.
- H2O + phosphatidate-LD-TAG pool → 1,2-diacylglycerol-LD-TAG pool + Pi in the cytosol. 1,2-diacyl-sn-glycerol 3-phosphate phosphohydrolase (EC 3.1.3.4), encoded by V3C99_014798. PMID 15258914, 8403799.
- ethanolamine-phosphate + H2O → acetaldehyde + H+ + NH3 + Pi in the cytosol. ethanolamine-phosphate phosphate-lyase (deaminating (EC 4.2.3.2), encoded by V3C99_007180. PMID 5498429.
- DHAP + H2O ⇌ glycerone + Pi in the extracellular. Glycerone phosphate phosphohydrolase (EC 3.1.3.1), encoded by V3C99_008215. PMID 1730777, 3042787.
- H2O + PC-LD pool → 2-lysolecithin pool + H+ + fatty acid pool in the lysosome. phosphatidylcholine 2-acylhydrolase (EC 3.1.1.4), encoded by V3C99_013268 or V3C99_013269 or V3C99_018498. PMID 11275266, 14744027, 7356635.
- 1-alkyl-2-acylglycerol + CDP-ethanolamine → 1-alkyl-2-acylglycerophosphoethanolamine + CMP + H+ in the cytosol. CDPethanolamine:1-alkyl-2-acylglycerol ethanolaminephosphotransferase (EC 2.7.8.1), encoded by V3C99_003914 or V3C99_017086.

Genes: V3C99_000626, V3C99_006736, V3C99_007720, V3C99_015227, V3C99_001141, V3C99_001712, V3C99_013685, V3C99_013686, V3C99_013268, V3C99_013269, V3C99_018498, V3C99_017416, V3C99_003601, V3C99_003853, V3C99_004335, V3C99_015392, V3C99_018559, V3C99_014798, V3C99_007180, V3C99_008215, V3C99_003914, V3C99_017086